6'-hydroxyferuloyl-CoA (cpd23836) in ModelSEED biochemistry

formula C31H40N7O20P3S, charge -4, mass 959.0; SMILES COc1cc(/C=C/C(=O)SCCNC(=O)CCNC(=O)[C@H](O)C(C)(C)COP(=O)([O-])OP(=O)([O-])OC[C@H]2O[C@@H](n3cnc4c(N)ncnc43)[C@H](O)[C@@H]2OP(=O)([O-])[O-])c(O)cc1O; InChIKey NWKKCROQKYNXQZ-GVNCYCPWSA-J

Synonyms: (2E)-6-hydroxyferuloyl-CoA; 2,4-dihydroxy-3-methoxycinnamoyl-CoA; trans-6-hydroxyferuloyl-CoA

MetaCyc CPD-13328

Formed in:
- O2 + 2-Oxoglutarate + Feruloyl-CoA => CO2 + Succinate + 6'-hydroxyferuloyl-CoA (rxn22795, EC 1.14.11.-)
- H2O + Feruloyl-CoA <=> 2 H+ + 6'-hydroxyferuloyl-CoA (rxn33551)
Consumed in:
- 6'-hydroxyferuloyl-CoA => CoA + Scopoletin (rxn22796)